TRNA modification in Polaromonas naphthalenivorans (strain CJ2)

Class: tRNA modification

Member: tRNA-cytidine(32) 2-sulfurtransferase, gene ttcA (Pnap_0516), UniProt A1VJK9, EC 2.8.1.-
  cytidine(32) in tRNA + S-sulfanyl-L-cysteinyl-[cysteine desulfurase] + AH2 + ATP => 2-thiocytidine(32) in tRNA + L-cysteinyl-[cysteine desulfurase] + A + AMP + diphosphate + H(+) [RHEA:57048]
  Cofactors: Mg(2+), [4Fe-4S] cluster
  Location: Cytoplasm
  Function: Catalyzes the ATP-dependent 2-thiolation of cytidine in position 32 of tRNA, to form 2-thiocytidine (s(2)C32). The sulfur atoms are provided by the cysteine/cysteine desulfurase (IscS) system.
  Evidence for the pathway: by sequence model
